A mathematical model (Homo sapiens)

179. Homocarnosine <=> 4_Aminobutyrate + Histidine : Homocarnosine [cyto] <=> 4_Aminobutyrate [cyto] + Histidine [cyto]
180. 4_Aminobutyrate@cyto __> 4_Aminobutyrate@mito : 4_Aminobutyrate [cyto] => 4_Aminobutyrate [mito]
181. 4_Aminobutyrate@ext __> 4_Aminobutyrate@cyto : 4_Aminobutyrate [ext] => 4_Aminobutyrate [cyto]
182. 3_Hydroxypropionyl_CoA <=> Acrylyl_CoA : 3_Hydroxypropionyl_CoA [mito] <=> Acrylyl_CoA [mito]
183. 8Z_11Z_14Z_17Z_eicosatetraenoyl_CoA + DG180_181 __> TAG180_181_204 + CoA : 8Z_11Z_14Z_17Z_eicosatetraenoyl_CoA [cyto] + DG180_181 [cyto] => TAG180_181_204 [cyto] + CoA [cyto]
184. _S__3_Hydroxy_2_methylbutyryl_CoA <=> Tiglyl_CoA : _S__3_Hydroxy_2_methylbutyryl_CoA [mito] <=> Tiglyl_CoA [mito]
185. Cholesterol_ester_acetate __> Cholesterol_ester_pool : Cholesterol_ester_acetate [lyso] => Cholesterol_ester_pool [lyso]
186. Cholesterol_ester_acetate __> Cholesterol_ester_pool : Cholesterol_ester_acetate [cyto] => Cholesterol_ester_pool [cyto]
187. Triacylglycerol_pool __> TAG182_202_203 : Triacylglycerol_pool [lyso] => TAG182_202_203 [lyso]
188. PE182_203 __> DG182_203_P + Ethanolamine : PE182_203 [cyto] => DG182_203_P [cyto] + Ethanolamine [cyto]
189. 2_Methylbutyryl_CoA __> Tiglyl_CoA : 2_Methylbutyryl_CoA [mito] => Tiglyl_CoA [mito]
190. _R__Mevalonate@cyto <=> _R__Mevalonate@peroxy : _R__Mevalonate [cyto] <=> _R__Mevalonate [peroxy]
191. Ascorbate@ext __> Ascorbate@cyto : Ascorbate [ext] => Ascorbate [cyto]
192. Triacylglycerol_pool __> TAG182_203_205 : Triacylglycerol_pool [lyso] => TAG182_203_205 [lyso]
193. Thioredoxin + CDP __> dCDP + Oxidized thioredoxin : Thioredoxin [mito] + CDP [mito] => dCDP [mito] + Oxidized thioredoxin [mito]
194. Thioredoxin + CDP __> dCDP + Oxidized thioredoxin : Thioredoxin [cyto] + CDP [cyto] => dCDP [cyto] + Oxidized thioredoxin [cyto]
195. Hydroxypyruvate + NADPH __> Glycerate + NADP+ : Hydroxypyruvate [cyto] + NADPH [cyto] => Glycerate [cyto] + NADP+ [cyto]
196. Cysteine + AKG <=> Mercaptopyruvate + Glutamate : Cysteine [cyto] + AKG [cyto] <=> Mercaptopyruvate [cyto] + Glutamate [cyto]
197. Cysteine + AKG <=> Mercaptopyruvate + Glutamate : Cysteine [mito] + AKG [mito] <=> Mercaptopyruvate [mito] + Glutamate [mito]
198. DG182_203_P __> DG182_203 : DG182_203_P [cyto] => DG182_203 [cyto]
199. PRPP + Adenine __> AMP : PRPP [cyto] + Adenine [cyto] => AMP [cyto]
200. Glucose_6P + NADP+ __> NADPH + Glucono_1,5_lactone_6P : Glucose_6P [cyto] + NADP+ [cyto] => NADPH [cyto] + Glucono_1,5_lactone_6P [cyto]
201. Glucose_6P + NADP+ __> NADPH + Glucono_1,5_lactone_6P : Glucose_6P [peroxy] + NADP+ [peroxy] => NADPH [peroxy] + Glucono_1,5_lactone_6P [peroxy]
202. Glucose_6P + NADP+ __> NADPH + Glucono_1,5_lactone_6P : Glucose_6P [micro] + NADP+ [micro] => NADPH [micro] + Glucono_1,5_lactone_6P [micro]
203. TAG182_204_226@lyso __> TAG182_204_226@endo : TAG182_204_226 [lyso] => TAG182_204_226 [micro]
204. TAG182_204_226@cyto __> TAG182_204_226@golgi : TAG182_204_226 [cyto] => TAG182_204_226 [micro]
205. DG182_203 + CDP_ethanolamine __> PE182_203 + CMP : DG182_203 [cyto] + CDP_ethanolamine [cyto] => PE182_203 [cyto] + CMP [cyto]
206. Deoxyinosine __> Hypoxanthine + 2_Deoxy_D_ribose_1P : Deoxyinosine [cyto] => Hypoxanthine [cyto] + 2_Deoxy_D_ribose_1P [cyto]
207. ATP + Citrate + CoA __> ADP + Acetyl_CoA + OAA : ATP [cyto] + Citrate [cyto] + CoA [cyto] => ADP [cyto] + Acetyl_CoA [cyto] + OAA [cyto]
208. PC204_224@cyto __> PC204_224@endo : PC204_224 [cyto] => PC204_224 [micro]
209. PC204_224@lyso __> PC204_224@endo : PC204_224 [lyso] => PC204_224 [micro]
210. PC204_224@endo __> PC204_224@mito : PC204_224 [micro] => PC204_224 [mito]
211. ATP + CDP <=> ADP + CTP : ATP [mito] + CDP [mito] <=> ADP [mito] + CTP [mito]
212. ATP + CDP <=> ADP + CTP : ATP [cyto] + CDP [cyto] <=> ADP [cyto] + CTP [cyto]
213. PS203_204@lyso <=> PS203_204@endo : PS203_204 [lyso] <=> PS203_204 [micro]
214. PS203_204@endo <=> PS203_204@mito : PS203_204 [micro] <=> PS203_204 [mito]
215. PS203_204@cyto <=> PS203_204@endo : PS203_204 [cyto] <=> PS203_204 [micro]
216. Triacylglycerol_pool __> TAG160_161_183 : Triacylglycerol_pool [lyso] => TAG160_161_183 [lyso]
217. CTP + DG204_224_P __> CDP_DG204_222 : CTP [cyto] + DG204_224_P [cyto] => CDP_DG204_222 [cyto]
218. CTP + DG204_224_P __> CDP_DG204_222 : CTP [mito] + DG204_224_P [mito] => CDP_DG204_222 [mito]
219. Tetrahydrobiopterin + Phenylalanine + O2 __> Dihydrobiopterin + Tyrosine : Tetrahydrobiopterin [cyto] + Phenylalanine [cyto] + O2 [cyto] => Dihydrobiopterin [cyto] + Tyrosine [cyto]
220. Methacrylyl_CoA <=> 3_Hydroxyisobutyryl_CoA : Methacrylyl_CoA [mito] <=> 3_Hydroxyisobutyryl_CoA [mito]
221. Methacrylyl_CoA <=> 3_Hydroxyisobutyryl_CoA : Methacrylyl_CoA [peroxy] <=> 3_Hydroxyisobutyryl_CoA [peroxy]
222. _4,7,10,13,16__docosapentaenoic_acid + ATP + CoA __> Docosapentaenoyl_CoA + AMP : _4,7,10,13,16__docosapentaenoic_acid [cyto] + ATP [cyto] + CoA [cyto] => Docosapentaenoyl_CoA [cyto] + AMP [cyto]
223. _4,7,10,13,16__docosapentaenoic_acid + ATP + CoA __> Docosapentaenoyl_CoA + AMP : _4,7,10,13,16__docosapentaenoic_acid [mito] + ATP [mito] + CoA [mito] => Docosapentaenoyl_CoA [mito] + AMP [mito]
224. Thymine + NADPH __> Dihydrothymine + NADP+ : Thymine [cyto] + NADPH [cyto] => Dihydrothymine [cyto] + NADP+ [cyto]
225. TAG180_181_225@cyto __> TAG180_181_225@golgi : TAG180_181_225 [cyto] => TAG180_181_225 [micro]
226. TAG180_181_225@lyso __> TAG180_181_225@endo : TAG180_181_225 [lyso] => TAG180_181_225 [micro]
227. 2_Lysolecithin_pool __> LPC180_00 : 2_Lysolecithin_pool [lyso] => LPC180_00 [lyso]
228. dITP@cyto + ATP@mito __> dITP@mito + ATP@cyto : dITP [cyto] + ATP [mito] => dITP [mito] + ATP [cyto]
229. GDP_4_dehydro_6_deoxy_D_mannose + NADH __> GDP_L_fucose + NAD+ : GDP_4_dehydro_6_deoxy_D_mannose [cyto] + NADH [cyto] => GDP_L_fucose [cyto] + NAD+ [cyto]
230. Hexadecanal + NAD+ __> Palmitate + NADH : Hexadecanal [mito] + NAD+ [mito] => Palmitate [mito] + NADH [mito]
231. Hexadecanal + NAD+ __> Palmitate + NADH : Hexadecanal [micro] + NAD+ [micro] => Palmitate [micro] + NADH [micro]
232. GAP + NAD+ <=> 1,3DPG + NADH : GAP [cyto] + NAD+ [cyto] <=> 1,3DPG [cyto] + NADH [cyto]
233. ATP + Ribose __> ADP + Ribose_5P : ATP [cyto] + Ribose [cyto] => ADP [cyto] + Ribose_5P [cyto]
234. Oleoyl_CoA + sn_Glycerol_3P __> CoA + 1MG181_3P : Oleoyl_CoA [mito] + sn_Glycerol_3P [mito] => CoA [mito] + 1MG181_3P [mito]
235. Oleoyl_CoA + sn_Glycerol_3P __> CoA + 1MG181_3P : Oleoyl_CoA [cyto] + sn_Glycerol_3P [cyto] => CoA [cyto] + 1MG181_3P [cyto]
236. Sedoheptulose_7P + GAP <=> Fructose_6P + Erythrose_4P : Sedoheptulose_7P [cyto] + GAP [cyto] <=> Fructose_6P [cyto] + Erythrose_4P [cyto]
237. NAD+ + Betaine aldehyde __> Betaine + NADH : NAD+ [cyto] + Betaine aldehyde [cyto] => Betaine [cyto] + NADH [cyto]
238. ATP + Glutamine + Deamido_NAD __> AMP + NAD+ + Glutamate : ATP [cyto] + Glutamine [cyto] + Deamido_NAD [cyto] => AMP [cyto] + NAD+ [cyto] + Glutamate [cyto]
239. Ribulose_5P@peroxy __> Ribulose_5P@cyto : Ribulose_5P [peroxy] => Ribulose_5P [cyto]
240. Ribulose_5P@micro __> Ribulose_5P@cyto : Ribulose_5P [micro] => Ribulose_5P [cyto]
241. Dihomo_gamma_linolenoyl_CoA + DG182_203 __> TAG182_203_203 + CoA : Dihomo_gamma_linolenoyl_CoA [cyto] + DG182_203 [cyto] => TAG182_203_203 [cyto] + CoA [cyto]
242. Ribose_1P <=> Ribose_5P : Ribose_1P [micro] <=> Ribose_5P [micro]
243. Ribose_1P <=> Ribose_5P : Ribose_1P [cyto] <=> Ribose_5P [cyto]
244. Farnesyl_PP@peroxy <=> Farnesyl_PP@endo : Farnesyl_PP [peroxy] <=> Farnesyl_PP [micro]
245. Farnesyl_PP@cyto <=> Farnesyl_PP@endo : Farnesyl_PP [cyto] <=> Farnesyl_PP [micro]
246. Arachidonoyl_CoA + DG160_161 __> TAG160_161_202 + CoA : Arachidonoyl_CoA [cyto] + DG160_161 [cyto] => TAG160_161_202 [cyto] + CoA [cyto]
247. Palmitoyl_CoA + sn_Glycerol_3P __> CoA + 1MG160_3P : Palmitoyl_CoA [cyto] + sn_Glycerol_3P [cyto] => CoA [cyto] + 1MG160_3P [cyto]
248. Palmitoyl_CoA + sn_Glycerol_3P __> CoA + 1MG160_3P : Palmitoyl_CoA [mito] + sn_Glycerol_3P [mito] => CoA [mito] + 1MG160_3P [mito]
249. TAG160_161_180@lyso __> TAG160_161_180@endo : TAG160_161_180 [lyso] => TAG160_161_180 [micro]
250. TAG160_161_180@cyto __> TAG160_161_180@golgi : TAG160_161_180 [cyto] => TAG160_161_180 [micro]
251. Eicosapentaenoic_acid + ATP + CoA __> Eicosapentaenoyl_CoA + AMP : Eicosapentaenoic_acid [cyto] + ATP [cyto] + CoA [cyto] => Eicosapentaenoyl_CoA [cyto] + AMP [cyto]
252. Eicosapentaenoic_acid + ATP + CoA __> Eicosapentaenoyl_CoA + AMP : Eicosapentaenoic_acid [mito] + ATP [mito] + CoA [mito] => Eicosapentaenoyl_CoA [mito] + AMP [mito]
253. Eicosapentaenoic_acid + ATP + CoA __> Eicosapentaenoyl_CoA + AMP : Eicosapentaenoic_acid [peroxy] + ATP [peroxy] + CoA [peroxy] => Eicosapentaenoyl_CoA [peroxy] + AMP [peroxy]
254. Argininosuccinate <=> Fumarate + Arginine : Argininosuccinate [cyto] <=> Fumarate [cyto] + Arginine [cyto]
255. gamma_Linolenate@ext + atp@cyto __> gamma_Linolenate@cyto + adp@cyto : gamma_Linolenate [ext] + ATP [cyto] => gamma_Linolenate [cyto] + ADP [cyto]
256. Folate + NADH __> Dihydrofolate + NAD+ : Folate [cyto] + NADH [cyto] => Dihydrofolate [cyto] + NAD+ [cyto]
257. Lanosterol@endo <=> Lanosterol@peroxy : Lanosterol [micro] <=> Lanosterol [peroxy]
258. Lanosterol@cyto <=> Lanosterol@endo : Lanosterol [cyto] <=> Lanosterol [micro]
259. NAD+ + Hypotaurine __> NADH + Taurine : NAD+ [cyto] + Hypotaurine [cyto] => NADH [cyto] + Taurine [cyto]
260. CDP_DG203_204 + Inositol __> PI203_204 + CMP : CDP_DG203_204 [cyto] + Inositol [cyto] => PI203_204 [cyto] + CMP [cyto]
261. HDL@endo <=> HDL@ext : HDL [micro] <=> HDL [ext]
262. HDL@ext <=> HDL@lyso : HDL [ext] <=> HDL [lyso]
263. TAG160_161_202@cyto __> TAG160_161_202@golgi : TAG160_161_202 [cyto] => TAG160_161_202 [micro]
264. TAG160_161_202@lyso __> TAG160_161_202@endo : TAG160_161_202 [lyso] => TAG160_161_202 [micro]
265. TAG182_203_224@lyso __> TAG182_203_224@endo : TAG182_203_224 [lyso] => TAG182_203_224 [micro]
266. TAG182_203_224@cyto __> TAG182_203_224@golgi : TAG182_203_224 [cyto] => TAG182_203_224 [micro]
267. CTP + DG182_203_P __> CDP_DG182_203 : CTP [mito] + DG182_203_P [mito] => CDP_DG182_203 [mito]
268. CTP + DG182_203_P __> CDP_DG182_203 : CTP [cyto] + DG182_203_P [cyto] => CDP_DG182_203 [cyto]
269. 3_Hydroxyisobutyrate + NAD+ __> 2_Methyl_3_oxopropanoate + NADH : 3_Hydroxyisobutyrate [mito] + NAD+ [mito] => 2_Methyl_3_oxopropanoate [mito] + NADH [mito]
270. Linolenate@ext + atp@cyto __> Linolenate@cyto + adp@cyto : Linolenate [ext] + ATP [cyto] => Linolenate [cyto] + ADP [cyto]
271. Isopentenyl_PP <=> Dimethylallyl_PP : Isopentenyl_PP [peroxy] <=> Dimethylallyl_PP [peroxy]
272. Isopentenyl_PP <=> Dimethylallyl_PP : Isopentenyl_PP [cyto] <=> Dimethylallyl_PP [cyto]
273. Cysteine __> Pyruvate + NH3 : Cysteine [cyto] => Pyruvate [cyto] + NH3 [cyto]
274. THF + Formate + ATP __> ADP + 10_Formyl_THF : THF [cyto] + Formate [cyto] + ATP [cyto] => ADP [cyto] + 10_Formyl_THF [cyto]
275. THF + Formate + ATP __> ADP + 10_Formyl_THF : THF [mito] + Formate [mito] + ATP [mito] => ADP [mito] + 10_Formyl_THF [mito]
276. Deoxythymidine@ext __> Deoxythymidine@cyto : Deoxythymidine [ext] => Deoxythymidine [cyto]
277. Deoxythymidine@cyto <=> Deoxythymidine@mito : Deoxythymidine [cyto] <=> Deoxythymidine [mito]
278. Tetracosatetraenoyl_CoA@cyto + ATP@cyto __> Tetracosatetraenoyl_CoA@peroxy + ADP@cyto : Tetracosatetraenoyl_CoA [cyto] + ATP [cyto] => Tetracosatetraenoyl_CoA [peroxy] + ADP [cyto]
279. Cholesterol + Linoleoyl_CoA __> CoA + Cholesterol_ester_lin : Cholesterol [cyto] + Linoleoyl_CoA [cyto] => CoA [cyto] + Cholesterol_ester_lin [cyto]
280. LPC00_181@cyto __> LPC00_181@golgi : LPC00_181 [cyto] => LPC00_181 [micro]
281. LPC00_181@lyso __> LPC00_181@endo : LPC00_181 [lyso] => LPC00_181 [micro]
282. 2 CoA + 2 FAD + 2 NAD+ + Hexanoyl_CoA __> 3 Acetyl_CoA + 2 FADH2 + 2 NADH : 2 CoA [mito] + 2 FAD [mito] + 2 NAD+ [mito] + Hexanoyl_CoA [mito] => 3 Acetyl_CoA [mito] + 2 FADH2 [mito] + 2 NADH [mito]
283. CTP + DG203_204_P __> CDP_DG203_204 : CTP [cyto] + DG203_204_P [cyto] => CDP_DG203_204 [cyto]
284. CTP + DG203_204_P __> CDP_DG203_204 : CTP [mito] + DG203_204_P [mito] => CDP_DG203_204 [mito]
285. Spermine@cyto <=> Spermine@ext : Spermine [cyto] <=> Spermine [ext]
286. Spermine@mito <=> Spermine@cyto : Spermine [mito] <=> Spermine [cyto]
287. Phosphocreatine@mito __> Phosphocreatine@cyto : Phosphocreatine [mito] => Phosphocreatine [cyto]
288. ATP + CoA + Acetoacetate __> AMP + Acetoacetyl_CoA : ATP [cyto] + CoA [cyto] + Acetoacetate [cyto] => AMP [cyto] + Acetoacetyl_CoA [cyto]
289. ADP@endo + ATP@cyto __> ADP@cyto + ATP@endo : ADP [micro] + ATP [cyto] => ADP [cyto] + ATP [micro]
290. ADP@peroxy + ATP@cyto __> ADP@cyto + ATP@peroxy : ADP [peroxy] + ATP [cyto] => ADP [cyto] + ATP [peroxy]
291. ADP@cyto + ATP@mito __> ADP@mito + ATP@cyto : ADP [cyto] + ATP [mito] => ADP [mito] + ATP [cyto]
292. PC160_161 __> DG160_161_P + Choline : PC160_161 [cyto] => DG160_161_P [cyto] + Choline [cyto]
293. 5_Methylthioadenosine __> Methylthioribose_1P + Adenine : 5_Methylthioadenosine [cyto] => Methylthioribose_1P [cyto] + Adenine [cyto]
294. Serine + Pyruvate <=> Hydroxypyruvate + Alanine : Serine [mito] + Pyruvate [mito] <=> Hydroxypyruvate [mito] + Alanine [mito]
295. Serine + Pyruvate <=> Hydroxypyruvate + Alanine : Serine [cyto] + Pyruvate [cyto] <=> Hydroxypyruvate [cyto] + Alanine [cyto]
296. Inosine@cyto __> Inosine@mito : Inosine [cyto] => Inosine [mito]
297. Inosine@ext __> Inosine@cyto : Inosine [ext] => Inosine [cyto]
298. dUTP@cyto + ATP@mito __> dUTP@mito + ATP@cyto : dUTP [cyto] + ATP [mito] => dUTP [mito] + ATP [cyto]
299. Palmitate@ext + atp@cyto __> Palmitate@cyto + adp@cyto : Palmitate [ext] + ATP [cyto] => Palmitate [cyto] + ADP [cyto]
300. PS182_203@lyso <=> PS182_203@endo : PS182_203 [lyso] <=> PS182_203 [micro]
301. PS182_203@endo <=> PS182_203@mito : PS182_203 [micro] <=> PS182_203 [mito]
302. PS182_203@cyto <=> PS182_203@endo : PS182_203 [cyto] <=> PS182_203 [micro]
303. Orotate@mito __> Orotate@cyto : Orotate [mito] => Orotate [cyto]
304. GalCerd181_160 __> Galactose + Cerd181_160 : GalCerd181_160 [lyso] => Galactose [lyso] + Cerd181_160 [lyso]
305. PI203_204@cyto __> PI203_204@micro : PI203_204 [cyto] => PI203_204 [micro]
306. PI203_204@lyso __> PI203_204@micro : PI203_204 [lyso] => PI203_204 [micro]
307. PI203_204@cyto __> PI203_204@lyso : PI203_204 [cyto] => PI203_204 [lyso]
308. PI203_204@micro __> PI203_204@mito : PI203_204 [micro] => PI203_204 [mito]
309. Oleoyl_CoA + 1MG182_3P __> DG182_181_P + CoA : Oleoyl_CoA [cyto] + 1MG182_3P [cyto] => DG182_181_P [cyto] + CoA [cyto]
310. Oleoyl_CoA + 1MG182_3P __> DG182_181_P + CoA : Oleoyl_CoA [mito] + 1MG182_3P [mito] => DG182_181_P [mito] + CoA [mito]
311. Arachidonate + 2 NADPH + Malonyl_CoA __> CoA + 2 NADP+ + Docosatetraenoic_acid : Arachidonate [micro] + 2 NADPH [micro] + Malonyl_CoA [micro] => CoA [micro] + 2 NADP+ [micro] + Docosatetraenoic_acid [micro]
312. Tryptamine + O2 __> Indole_acetaldehyde + H2O2 + NH3 : Tryptamine [cyto] + O2 [cyto] => Indole_acetaldehyde [cyto] + H2O2 [cyto] + NH3 [cyto]
313. TAG182_204_224 __> Docosatetraenoic_acid + DG182_204 : TAG182_204_224 [cyto] => Docosatetraenoic_acid [cyto] + DG182_204 [cyto]
314. PC225_226 + Serine __> PS225_226 + Choline : PC225_226 [cyto] + Serine [cyto] => PS225_226 [cyto] + Choline [cyto]
315. CDP_DG225_226 + Inositol __> PI225_226 + CMP : CDP_DG225_226 [cyto] + Inositol [cyto] => PI225_226 [cyto] + CMP [cyto]
316. N_Acetylglucosamine@cyto __> N_Acetylglucosamine@micro : N_Acetylglucosamine [cyto] => N_Acetylglucosamine [micro]
317. Malonyl_CoA@cyto <=> Malonyl_CoA@micro : Malonyl_CoA [cyto] <=> Malonyl_CoA [micro]
318. CoA@cyto <=> CoA@peroxy : CoA [cyto] <=> CoA [peroxy]
319. CoA@cyto <=> CoA@mito : CoA [cyto] <=> CoA [mito]
320. CoA@cyto <=> CoA@endo : CoA [cyto] <=> CoA [micro]
321. CTP + DG160_161_P __> CDP_DG160_161 : CTP [mito] + DG160_161_P [mito] => CDP_DG160_161 [mito]
322. CTP + DG160_161_P __> CDP_DG160_161 : CTP [cyto] + DG160_161_P [cyto] => CDP_DG160_161 [cyto]
323. Triacylglycerol_pool __> TAG180_181_183 : Triacylglycerol_pool [lyso] => TAG180_181_183 [lyso]
324. TAG182_204_225@lyso __> TAG182_204_225@endo : TAG182_204_225 [lyso] => TAG182_204_225 [micro]
325. TAG182_204_225@cyto __> TAG182_204_225@golgi : TAG182_204_225 [cyto] => TAG182_204_225 [micro]
326. TAG160_161_224 __> Docosatetraenoic_acid + DG160_161 : TAG160_161_224 [cyto] => Docosatetraenoic_acid [cyto] + DG160_161 [cyto]
327. NH4+ <=> NH3 : NH4+ [micro] <=> NH3 [micro]
328. NH4+ <=> NH3 : NH4+ [cyto] <=> NH3 [cyto]
329. NH4+ <=> NH3 : NH4+ [mito] <=> NH3 [mito]
330. NH4+ <=> NH3 : NH4+ [peroxy] <=> NH3 [peroxy]
331. Arachidonyl_CoA + sn_Glycerol_3P __> CoA + 1MG204_3P : Arachidonyl_CoA [cyto] + sn_Glycerol_3P [cyto] => CoA [cyto] + 1MG204_3P [cyto]
332. Arachidonyl_CoA + sn_Glycerol_3P __> CoA + 1MG204_3P : Arachidonyl_CoA [mito] + sn_Glycerol_3P [mito] => CoA [mito] + 1MG204_3P [mito]
333. TAG203_204_204 __> Eicosatetraenoic_acid + DG203_204 : TAG203_204_204 [cyto] => Eicosatetraenoic_acid [cyto] + DG203_204 [cyto]
334. HMG_CoA <=> 3_Methylglutaconyl_CoA : HMG_CoA [mito] <=> 3_Methylglutaconyl_CoA [mito]
335. PE180_181@cyto <=> PE180_181@micro : PE180_181 [cyto] <=> PE180_181 [micro]
336. PE180_181@lyso <=> PE180_181@micro : PE180_181 [lyso] <=> PE180_181 [micro]
337. GTP __> GDP : GTP [cyto] => GDP [cyto]
338. _S__Dihydroorotate __> Orotate : _S__Dihydroorotate [mito] => Orotate [mito]
339. ATP + Glutamate __> ADP + Glutamyl_5P : ATP [mito] + Glutamate [mito] => ADP [mito] + Glutamyl_5P [mito]
340. Glucose_1P <=> Glucose_6P : Glucose_1P [cyto] <=> Glucose_6P [cyto]
341. Isobutyryl_CoA + Dihydrolipoamide <=> CoA + S__2_Methylpropanoyl__dihydrolipoamide : Isobutyryl_CoA [mito] + Dihydrolipoamide [mito] <=> CoA [mito] + S__2_Methylpropanoyl__dihydrolipoamide [mito]
342. Acetoacetate@cyto __> Acetoacetate@mito : Acetoacetate [cyto] => Acetoacetate [mito]
343. Acetoacetate@ext <=> Acetoacetate@cyto : Acetoacetate [ext] <=> Acetoacetate [cyto]
344. Acetoacetate@cyto __> Acetoacetate@peroxy : Acetoacetate [cyto] => Acetoacetate [peroxy]
345. CoA + NAD+ + Eicosapentaenoyl_CoA __> Acetyl_CoA + NADH + Stearidonoyl_CoA : CoA [peroxy] + NAD+ [peroxy] + Eicosapentaenoyl_CoA [peroxy] => Acetyl_CoA [peroxy] + NADH [peroxy] + Stearidonoyl_CoA [peroxy]
346. CoA + NAD+ + Eicosapentaenoyl_CoA __> Acetyl_CoA + NADH + Stearidonoyl_CoA : CoA [mito] + NAD+ [mito] + Eicosapentaenoyl_CoA [mito] => Acetyl_CoA [mito] + NADH [mito] + Stearidonoyl_CoA [mito]
347. Ornithine@cyto <=> Ornithine@mito : Ornithine [cyto] <=> Ornithine [mito]
348. Ornithine@ext <=> Ornithine@cyto : Ornithine [ext] <=> Ornithine [cyto]
349. Cholesterol_ester_palm __> Cholesterol_ester_pool : Cholesterol_ester_palm [lyso] => Cholesterol_ester_pool [lyso]
350. Cholesterol_ester_palm __> Cholesterol_ester_pool : Cholesterol_ester_palm [cyto] => Cholesterol_ester_pool [cyto]
351. SAM + Protein N6,N6_dimethyl_L_lysine __> SAH + Protein N6,N6,N6_trimethyl_L_lysine : SAM [cyto] + Protein N6,N6_dimethyl_L_lysine [cyto] => SAH [cyto] + Protein N6,N6,N6_trimethyl_L_lysine [cyto]
352. dCTP@cyto + ATP@mito __> dCTP@mito + ATP@cyto : dCTP [cyto] + ATP [mito] => dCTP [mito] + ATP [cyto]
353. Dihomo_gamma_linolenate@cyto <=> Dihomo_gamma_linolenate@micro : Dihomo_gamma_linolenate [cyto] <=> Dihomo_gamma_linolenate [micro]
354. Dihomo_gamma_linolenate@lyso __> Dihomo_gamma_linolenate@cyto : Dihomo_gamma_linolenate [lyso] => Dihomo_gamma_linolenate [cyto]
355. Linoleoyl_CoA + 1MG204_3P __> DG204_182_P + CoA : Linoleoyl_CoA [mito] + 1MG204_3P [mito] => DG204_182_P [mito] + CoA [mito]
356. Linoleoyl_CoA + 1MG204_3P __> DG204_182_P + CoA : Linoleoyl_CoA [cyto] + 1MG204_3P [cyto] => DG204_182_P [cyto] + CoA [cyto]
357. ATP + Ribose_5P __> AMP + PRPP : ATP [cyto] + Ribose_5P [cyto] => AMP [cyto] + PRPP [cyto]
358. Arginine@cyto __> Arginine@mito : Arginine [cyto] => Arginine [mito]
359. Arginine@ext <=> Arginine@cyto : Arginine [ext] <=> Arginine [cyto]
360. NH3@cyto <=> NH3@ext : NH3 [cyto] <=> NH3 [ext]
361. NH3@cyto <=> NH3@mito : NH3 [cyto] <=> NH3 [mito]
362. NH3@cyto <=> NH3@micro : NH3 [cyto] <=> NH3 [micro]
363. NH3@cyto <=> NH3@peroxy : NH3 [cyto] <=> NH3 [peroxy]
364. DG180_181_P __> DG180_181 : DG180_181_P [cyto] => DG180_181 [cyto]
365. Glyoxylate + Alanine <=> Glycine + Pyruvate : Glyoxylate [mito] + Alanine [mito] <=> Glycine [mito] + Pyruvate [mito]
366. Glyoxylate + Alanine <=> Glycine + Pyruvate : Glyoxylate [cyto] + Alanine [cyto] <=> Glycine [cyto] + Pyruvate [cyto]
367. Glyoxylate + Alanine <=> Glycine + Pyruvate : Glyoxylate [peroxy] + Alanine [peroxy] <=> Glycine [peroxy] + Pyruvate [peroxy]
368. PE_pool __> PE182_204 : PE_pool [lyso] => PE182_204 [lyso]
369. PE182_203@lyso <=> PE182_203@micro : PE182_203 [lyso] <=> PE182_203 [micro]
370. PE182_203@cyto <=> PE182_203@micro : PE182_203 [cyto] <=> PE182_203 [micro]
371. GlcCerd181_180@cyto <=> GlcCerd181_180@lyso : GlcCerd181_180 [cyto] <=> GlcCerd181_180 [lyso]
372. GlcCerd181_180@cyto <=> GlcCerd181_180@micro : GlcCerd181_180 [cyto] <=> GlcCerd181_180 [micro]
373. TAG160_161_226@lyso __> TAG160_161_226@endo : TAG160_161_226 [lyso] => TAG160_161_226 [micro]
374. TAG160_161_226@cyto __> TAG160_161_226@golgi : TAG160_161_226 [cyto] => TAG160_161_226 [micro]
375. PS182_202 __> PE182_202 : PS182_202 [lyso] => PE182_202 [lyso]
376. PS182_202 __> PE182_202 : PS182_202 [mito] => PE182_202 [mito]
377. ATP + dGDP <=> ADP + dGTP : ATP [cyto] + dGDP [cyto] <=> ADP [cyto] + dGTP [cyto]
378. Tetracosapentaenoyl_CoA@cyto + ATP@cyto __> Tetracosapentaenoyl_CoA@peroxy + ADP@cyto : Tetracosapentaenoyl_CoA [cyto] + ATP [cyto] => Tetracosapentaenoyl_CoA [peroxy] + ADP [cyto]
379. PS203_204 __> PE203_204 : PS203_204 [lyso] => PE203_204 [lyso]
380. PS203_204 __> PE203_204 : PS203_204 [mito] => PE203_204 [mito]
381. ATP + AMP <=> 2 ADP : ATP [mito] + AMP [mito] <=> 2 ADP [mito]
382. ATP + AMP <=> 2 ADP : ATP [cyto] + AMP [cyto] <=> 2 ADP [cyto]
383. PE_pool __> PE203_204 : PE_pool [lyso] => PE203_204 [lyso]
384. DG225_226 + CDP_ethanolamine __> PE225_226 + CMP : DG225_226 [cyto] + CDP_ethanolamine [cyto] => PE225_226 [cyto] + CMP [cyto]
385. PI203_204 __> Inositol_1P + DG203_204 : PI203_204 [cyto] => Inositol_1P [cyto] + DG203_204 [cyto]
386. PI203_204 __> Inositol_1P + DG203_204 : PI203_204 [lyso] => Inositol_1P [lyso] + DG203_204 [lyso]
387. Inositol + O2 __> Glucuronate : Inositol [cyto] + O2 [cyto] => Glucuronate [cyto]
388. 6_Phospho_D_gluconate + NADP+ __> NADPH + Ribulose_5P : 6_Phospho_D_gluconate [micro] + NADP+ [micro] => NADPH [micro] + Ribulose_5P [micro]
389. 6_Phospho_D_gluconate + NADP+ __> NADPH + Ribulose_5P : 6_Phospho_D_gluconate [peroxy] + NADP+ [peroxy] => NADPH [peroxy] + Ribulose_5P [peroxy]
390. 6_Phospho_D_gluconate + NADP+ __> NADPH + Ribulose_5P : 6_Phospho_D_gluconate [cyto] + NADP+ [cyto] => NADPH [cyto] + Ribulose_5P [cyto]
391. Docosatetraenoyl_CoA@cyto __> Docosatetraenoyl_CoA@mito : Docosatetraenoyl_CoA [cyto] => Docosatetraenoyl_CoA [mito]
392. Thioredoxin@cyto <=> Thioredoxin@mito : Thioredoxin [cyto] <=> Thioredoxin [mito]
393. Glucose_6P __> Inositol_1P : Glucose_6P [cyto] => Inositol_1P [cyto]
394. lauric_acid@lyso __> lauric_acid@cyto : lauric_acid [lyso] => lauric_acid [cyto]
395. Triacylglycerol_pool __> TAG160_161_202 : Triacylglycerol_pool [lyso] => TAG160_161_202 [lyso]
396. dTTP@cyto + ATP@mito __> dTTP@mito + ATP@cyto : dTTP [cyto] + ATP [mito] => dTTP [mito] + ATP [cyto]
397. TAG180_181_226@lyso __> TAG180_181_226@endo : TAG180_181_226 [lyso] => TAG180_181_226 [micro]
398. TAG180_181_226@cyto __> TAG180_181_226@golgi : TAG180_181_226 [cyto] => TAG180_181_226 [micro]
399. UDP_glucuronate __> UDP_xylose : UDP_glucuronate [micro] => UDP_xylose [micro]
400. Butyryl_ACP + Malonyl_ACP __> ACP + 3_Oxohexanoyl_ACP : Butyryl_ACP [cyto] + Malonyl_ACP [cyto] => ACP [cyto] + 3_Oxohexanoyl_ACP [cyto]
401. PC180_181@endo __> PC180_181@mito : PC180_181 [micro] => PC180_181 [mito]
402. PC180_181@lyso __> PC180_181@endo : PC180_181 [lyso] => PC180_181 [micro]
403. PC180_181@cyto __> PC180_181@endo : PC180_181 [cyto] => PC180_181 [micro]
404. CDP_diacylglycerol_pool __> CDP_DG203_204 : CDP_diacylglycerol_pool [lyso] => CDP_DG203_204 [lyso]
405. Serine + Homocysteine __> L_Cystathionine : Serine [cyto] + Homocysteine [cyto] => L_Cystathionine [cyto]
406. stearidonic acid + ATP + CoA __> Stearidonoyl_CoA + AMP : stearidonic acid [cyto] + ATP [cyto] + CoA [cyto] => Stearidonoyl_CoA [cyto] + AMP [cyto]
407. Tryptophan@ext <=> Tryptophan@cyto : Tryptophan [ext] <=> Tryptophan [cyto]
408. Tryptophan@cyto __> Tryptophan@mito : Tryptophan [cyto] => Tryptophan [mito]
409. Triacylglycerol_pool __> TAG160_161_226 : Triacylglycerol_pool [lyso] => TAG160_161_226 [lyso]
410. Malonyl_ACP + Hexanoyl_ACP __> 3_Oxooctanoyl_ACP + ACP : Malonyl_ACP [cyto] + Hexanoyl_ACP [cyto] => 3_Oxooctanoyl_ACP [cyto] + ACP [cyto]
411. PI204_224 __> Inositol_1P + DG204_224 : PI204_224 [lyso] => Inositol_1P [lyso] + DG204_224 [lyso]
412. PI204_224 __> Inositol_1P + DG204_224 : PI204_224 [cyto] => Inositol_1P [cyto] + DG204_224 [cyto]
413. TAG180_181_183@lyso __> TAG180_181_183@endo : TAG180_181_183 [lyso] => TAG180_181_183 [micro]
414. TAG180_181_183@cyto __> TAG180_181_183@golgi : TAG180_181_183 [cyto] => TAG180_181_183 [micro]
415. Glyceraldehyde + NADPH __> Glycerol + NADP+ : Glyceraldehyde [mito] + NADPH [mito] => Glycerol [mito] + NADP+ [mito]
416. Glyceraldehyde + NADPH __> Glycerol + NADP+ : Glyceraldehyde [cyto] + NADPH [cyto] => Glycerol [cyto] + NADP+ [cyto]
417. Citrate __> Acetate + OAA : Citrate [mito] => Acetate [mito] + OAA [mito]
418. TAG182_204_205@lyso __> TAG182_204_205@endo : TAG182_204_205 [lyso] => TAG182_204_205 [micro]
419. TAG182_204_205@cyto __> TAG182_204_205@golgi : TAG182_204_205 [cyto] => TAG182_204_205 [micro]
420. Mannose_6P <=> Mannose_1P : Mannose_6P [cyto] <=> Mannose_1P [cyto]
421. Squalene 2,3_oxide __> Lanosterol : Squalene 2,3_oxide [peroxy] => Lanosterol [peroxy]
422. Squalene 2,3_oxide __> Lanosterol : Squalene 2,3_oxide [micro] => Lanosterol [micro]
423. PI182_203 __> Inositol_1P + DG182_203 : PI182_203 [lyso] => Inositol_1P [lyso] + DG182_203 [lyso]
424. PI182_203 __> Inositol_1P + DG182_203 : PI182_203 [cyto] => Inositol_1P [cyto] + DG182_203 [cyto]
425. Myristoyl_CoA@cyto __> Myristoyl_CoA@mito : Myristoyl_CoA [cyto] => Myristoyl_CoA [mito]
426. Dimethylglycine@cyto __> Dimethylglycine@mito : Dimethylglycine [cyto] => Dimethylglycine [mito]
427. Arachidonyl_CoA + Cholesterol __> CoA + Cholesterol_ester_arach : Arachidonyl_CoA [cyto] + Cholesterol [cyto] => CoA [cyto] + Cholesterol_ester_arach [cyto]
428. Asparagine@cyto __> Asparagine@mito : Asparagine [cyto] => Asparagine [mito]
429. Asparagine@ext __> Asparagine@cyto : Asparagine [ext] => Asparagine [cyto]
430. Stearoyl_ACP __> ACP + Stearate : Stearoyl_ACP [cyto] => ACP [cyto] + Stearate [cyto]
431. ATP + Histidine + 4_Aminobutyrate __> AMP + Homocarnosine : ATP [cyto] + Histidine [cyto] + 4_Aminobutyrate [cyto] => AMP [cyto] + Homocarnosine [cyto]
432. TAG160_161_182@lyso __> TAG160_161_182@endo : TAG160_161_182 [lyso] => TAG160_161_182 [micro]
433. TAG160_161_182@cyto __> TAG160_161_182@golgi : TAG160_161_182 [cyto] => TAG160_161_182 [micro]
434. Sphingosine_1P __> Ethanolamine_P + Hexadecenal : Sphingosine_1P [cyto] => Ethanolamine_P [cyto] + Hexadecenal [cyto]
435. ATP + dTMP <=> ADP + dTDP : ATP [cyto] + dTMP [cyto] <=> ADP [cyto] + dTDP [cyto]
436. Cholesterol_ester_stea __> Cholesterol_ester_pool : Cholesterol_ester_stea [cyto] => Cholesterol_ester_pool [cyto]
437. Cholesterol_ester_stea __> Cholesterol_ester_pool : Cholesterol_ester_stea [lyso] => Cholesterol_ester_pool [lyso]
438. CDP_choline + DG160_161 __> PC160_161 + CMP : CDP_choline [cyto] + DG160_161 [cyto] => PC160_161 [cyto] + CMP [cyto]
439. Protein N6,N6,N6_trimethyl_L_lysine __> N6,N6,N6_Trimethyl_L_lysine : Protein N6,N6,N6_trimethyl_L_lysine [cyto] => N6,N6,N6_Trimethyl_L_lysine [cyto]

This is Karlstaedt2012 - CardioNet, A Human Metabolic Network (BioModels MODEL1212040000).

Organism: Homo sapiens
Publication: PMID 22929619

Karlstaedt2012 - CardioNet, A Human Metabolic Network
CardioNet is a functionally validated metabolic network of the human cardiomyocyte that enables theorectical studies of cellular metabolic processes.
This model is described in the article:
CardioNet: A human metabolic network suited for the study of cardiomyocyte metabolism.
Karlstaedt A, Fliegner D, Kararigas G, Ruderisch HS, Regitz-Zagrosek V, Holzhütter HG.
BMC Syst Biol. 2012 Aug 29;6(1):114.
Abstract:
BACKGROUND: Availability of oxygen and nutrients in the coronary circulation is a crucial determinant of cardiac performance. Nutrient composition of coronary blood may significantly vary in specific physiological and pathological conditions, for example, administration of special diets, long-term starvation, physical exercise or diabetes. Quantitative analysis of cardiac metabolism from a systems biology perspective may help to a better understanding of the relationship between nutrient supply and efficiency of metabolic processes required for an adequate cardiac output. RESULTS:
Here we present CardioNet, the first large-scale reconstruction of the metabolic network of the human cardiomyocyte comprising 1793 metabolic reactions, including 560 transport processes in six compartments. We use flux-balance analysis to demonstrate the capability of the network to accomplish a set of 368 metabolic functions required for maintaining the structural and functional integrity of the cell. Taking the maintenance of ATP, biosynthesis of ceramide, cardiolipin and further important phospholipids as examples, we analyse how a changed supply of glucose, lactate, fatty acids and ketone bodies may influence the efficiency of these essential processes. CONCLUSIONS:
CardioNet is a functionally validated metabolic network of the human cardiomyocyte that enables theorectical studies of cellular metabolic processes crucial for the accomplishment of an adequate cardiac output. (part 4 of 10)